Pathway: biotin biosynthesis
Organism: Shewanella sediminis (strain HAW-EB3)

Class: Cofactor biosynthesis

Sub-pathway: biotin from 7,8-diaminononanoate
Step 2 of 2: Biotin synthase, gene bioB (Ssed_2776), UniProt A8FX10, EC 2.8.1.6
  (4R,5S)-dethiobiotin + (sulfur carrier)-SH + 2 reduced [2Fe-2S]-[ferredoxin] + 2 S-adenosyl-L-methionine = (sulfur carrier)-H + biotin + 2 5'-deoxyadenosine + 2 L-methionine + 2 oxidized [2Fe-2S]-[ferredoxin] [RHEA:22060]
  Cofactors: [4Fe-4S] cluster, [2Fe-2S] cluster
  Evidence for the pathway: by sequence model
